Reaction: beta-(methylenecyclopropyl)pyruvic acid (MNXM10815) + CO2 (MNXM13) = 2 H(+) (MNXM1) + 2-oxo-3-carboxy-4,5-cyclopropylhex-5-enoate (MNXM9877)
Mass and charge balanced.

The same reaction in each source database:
- MetaCyc: H+ + 2-oxo-3-carboxy-4,5-cyclopropylhex-5-enoate => beta-methylenecyclopropyl pyruvate + CO2
- ModelSEED: H+ + 2-(2-methylidenecyclopropyl)-3-oxobutanedioic acid = CO2 + 2-methylene-alpha-oxocyclopropanepropanoic acid

Names: RXN-9174.c
EC numbers: 4.1.1; 4.1.1.-
Source identifiers: MetaCyc RXN-9174, ModelSEED rxn25418
MetaNetX MNXR122676
